Reaction: Chondroitin 6-sulfate <-> 4-Deoxy-beta-D-gluc-4-enuronosyl-(1,3)-N-acetyl-D-galactosamine 6-sulfate (SABIO-RK)

Bacteroides thetaiotaomicron: chondroitin-sulfate-ABC exolyase (EC 4.2.2.21).
  Chondroitin 6-sulfate => 4-Deoxy-beta-D-gluc-4-enuronosyl-(1,3)-N-acetyl-D-galactosamine 6-sulfate; rate law Michaelis-Menten; recombinant; pH 7.6, 37 °C; concentration(unknown compound) 0.001 mg/ml, Km(Chondroitin 6-sulfate) 3.3e-05 ± 3e-06 M, concentration(Chondroitin 6-sulfate) 0.1 to 5 mg/ml, kcat 173.4 ± 0.6333 s^-1, kcat/Km(Chondroitin 6-sulfate) 5.352e+06 M^-1 s^-1
Bacteroides thetaiotaomicron: chondroitin-sulfate-ABC exolyase (EC 4.2.2.21), chonabc (C5G6D7). Source: Composite active site of chondroitin lyase ABC accepting both epimers of uronic acid (PMID 18227125).
  Chondroitin 6-sulfate => 4-Deoxy-beta-D-gluc-4-enuronosyl-(1,3)-N-acetyl-D-galactosamine 6-sulfate; rate law Michaelis-Menten; recombinant; pH 7.6, 37 °C; concentration(Chondroitin 6-sulfate) 0.1 to 5 mg/ml, kcat/Km(Chondroitin 6-sulfate) 5.254e+06 M^-1 s^-1, Km(Chondroitin 6-sulfate) 3.3e-05 ± 3e-06 M, kcat 173.4 ± 0.6333 s^-1
  Chondroitin 6-sulfate => 4-Deoxy-beta-D-gluc-4-enuronosyl-(1,3)-N-acetyl-D-galactosamine 6-sulfate